References for The Type VII or ESX Protein Secretion System (T7SS) Family (TC 3.A.24)

Abdallah, A.M., T. Verboom, F. Hannes, M. Safi, M. Strong, D. Eisenberg, R.J. Musters, C.M. Vandenbroucke-Grauls, B.J. Appelmelk, J. Luirink, and W. Bitter. (2006). A specific secretion system mediates PPE41 transport in pathogenic mycobacteria. Mol. Microbiol. 62: 667-679.
Ates, L.S., R. Ummels, S. Commandeur, R. van der Weerd, M. Sparrius, E. Weerdenburg, M. Alber, R. Kalscheuer, S.R. Piersma, A.M. Abdallah, M. Abd El Ghany, A.M. Abdel-Haleem, A. Pain, C.R. Jiménez, W. Bitter, and E.N. Houben. (2015). Essential Role of the ESX-5 Secretion System in Outer Membrane Permeability of Pathogenic Mycobacteria. PLoS Genet 11: e1005190.
Beckham, K.S.H., C. Ritter, G. Chojnowski, D.S. Ziemianowicz, E. Mullapudi, M. Rettel, M.M. Savitski, S.A. Mortensen, J. Kosinski, and M. Wilmanns. (2021). Structure of the mycobacterial ESX-5 type VII secretion system pore complex. Sci Adv 7:.
Behr, M.A., M.A. Wilson, W.P. Gill, H. Salamon, G.K. Schoolnik, S. Rane, and P.M. Small. (1999). Comparative genomics of BCG vaccines by whole-genome DNA microarray. Science 284: 1520-1523.
Bitter, W., E.N. Houben, D. Bottai, P. Brodin, E.J. Brown, J.S. Cox, K. Derbyshire, S.M. Fortune, L.Y. Gao, J. Liu, N.C. Gey van Pittius, A.S. Pym, E.J. Rubin, D.R. Sherman, S.T. Cole, and R. Brosch. (2009). Systematic genetic nomenclature for type VII secretion systems. PLoS Pathog 5: e1000507.
Bitter, W., E.N. Houben, J. Luirink, and B.J. Appelmelk. (2009). Type VII secretion in mycobacteria: classification in line with cell envelope structure. Trends Microbiol. 17: 337-338.
Bunduc, C.M., D. Fahrenkamp, J. Wald, R. Ummels, W. Bitter, E.N.G. Houben, and T.C. Marlovits. (2021). Structure and dynamics of a mycobacterial type VII secretion system. Nature 593: 445-448.
Champion, P.A., S.A. Stanley, M.M. Champion, E.J. Brown, and J.S. Cox. (2006). C-terminal signal sequence promotes virulence factor secretion in Mycobacterium tuberculosis. Science 313: 1632-1636.
Coros, A., B. Callahan, E. Battaglioli, and K.M. Derbyshire. (2008). The specialized secretory apparatus ESX-1 is essential for DNA transfer in Mycobacterium smegmatis. Mol. Microbiol. 69: 794-808.
Daleke, M.H., A.D. van der Woude, A.H. Parret, R. Ummels, A.M. de Groot, D. Watson, S.R. Piersma, C.R. Jiménez, J. Luirink, W. Bitter, and E.N. Houben. (2012). Specific chaperones for the type VII protein secretion pathway. J. Biol. Chem. 287: 31939-31947.
Fyans JK., Bignell D., Loria R., Toth I. and Palmer T. (2013). The ESX/type VII secretion system modulates development, but not virulence, of the plant pathogen Streptomyces scabies. Mol Plant Pathol. 14(2):119-30.
Gray, T.A., R.R. Clark, N. Boucher, P. Lapierre, C. Smith, and K.M. Derbyshire. (2016). Intercellular communication and conjugation are mediated by ESX secretion systems in mycobacteria. Science 354: 347-350.
Gröschel, M.I., F. Sayes, R. Simeone, L. Majlessi, and R. Brosch. (2016). ESX secretion systems: mycobacterial evolution to counter host immunity. Nat. Rev. Microbiol. 14: 677-691.
Guinn, K.M., M.J. Hickey, S.K. Mathur, K.L. Zakel, J.E. Grotzke, D.M. Lewinsohn, S. Smith, and D.R. Sherman. (2004). Individual RD1-region genes are required for export of ESAT-6/CFP-10 and for virulence of Mycobacterium tuberculosis. Mol. Microbiol. 51: 359-370.
Hsu, T., S.M. Hingley-Wilson, B. Chen, M. Chen, A.Z. Dai, P.M. Morin, C.B. Marks, J. Padiyar, C. Goulding, M. Gingery, D. Eisenberg, R.G. Russell, S.C. Derrick, F.M. Collins, S.L. Morris, C.H. King, and W.R. Jacobs, Jr. (2003). The primary mechanism of attenuation of bacillus Calmette-Guerin is a loss of secreted lytic function required for invasion of lung interstitial tissue. Proc. Natl. Acad. Sci. USA 100: 12420-12425.
Luthra, A., A. Mahmood, A. Arora, and R. Ramachandran. (2008). Characterization of Rv3868, an essential hypothetical protein of the ESX-1 secretion system in Mycobacterium tuberculosis. J. Biol. Chem. 283: 36532-36541.
Mahairas, G.G., P.J. Sabo, M.J. Hickey, D.C. Singh, and C.K. Stover. (1996). Molecular analysis of genetic differences between Mycobacterium bovis BCG and virulent M. bovis. J. Bacteriol. 178: 1274-1282.
Mo, Y., N.M. Quanquin, W.H. Vecino, U.D. Ranganathan, L. Tesfa, W. Bourn, K.M. Derbyshire, N.L. Letvin, W.R. Jacobs, Jr, and G.J. Fennelly. (2007). Genetic alteration of Mycobacterium smegmatis to improve mycobacterium-mediated transfer of plasmid DNA into mammalian cells and DNA immunization. Infect. Immun. 75: 4804-4816.
Renshaw, P.S., K.L. Lightbody, V. Veverka, F.W. Muskett, G. Kelly, T.A. Frenkiel, S.V. Gordon, R.G. Hewinson, B. Burke, J. Norman, R.A. Williamson, and M.D. Carr. (2005). Structure and function of the complex formed by the tuberculosis virulence factors CFP-10 and ESAT-6. EMBO. J. 24: 2491-2498.
Renshaw, P.S., P. Panagiotidou, A. Whelan, S.V. Gordon, R.G. Hewinson, R.A. Williamson, and M.D. Carr. (2002). Conclusive evidence that the major T-cell antigens of the Mycobacterium tuberculosis complex ESAT-6 and CFP-10 form a tight, 1:1 complex and characterization of the structural properties of ESAT-6, CFP-10, and the ESAT-6*CFP-10 complex. Implications for pathogenesis and virulence. J. Biol. Chem. 277: 21598-21603.
Sankey, N., H. Merrick, P. Singh, J. Rogers, A. Reddi, S.D. Hartson, and A. Mitra. (2023). Role of the Mycobacterium tuberculosis ESX-4 Secretion System in Heme Iron Utilization and Pore Formation by PPE Proteins. mSphere 8: e0057322.
Simeone, R., D. Bottai, and R. Brosch. (2009). ESX/type VII secretion systems and their role in host-pathogen interaction. Curr. Opin. Microbiol. 12: 4-10.
Stanley, S.A., S. Raghavan, W.W. Hwang, and J.S. Cox. (2003). Acute infection and macrophage subversion by Mycobacterium tuberculosis require a specialized secretion system. Proc. Natl. Acad. Sci. USA 100: 13001-13006.
Wang, J., P.K. Karnati, C.M. Takacs, J.C. Kowalski, and K.M. Derbyshire. (2005). Chromosomal DNA transfer in Mycobacterium smegmatis is mechanistically different from classical Hfr chromosomal DNA transfer. Mol. Microbiol. 58: 280-288.
White, D.W., S.R. Elliott, E. Odean, L.T. Bemis, and A.D. Tischler. (2018). Pst/SenX3-RegX3 Regulates Membrane Vesicle Production Independently of ESX-5 Activity. MBio 9:.
Xu, J., O. Laine, M. Masciocchi, J. Manoranjan, J. Smith, S.J. Du, N. Edwards, X. Zhu, C. Fenselau, and L.Y. Gao. (2007). A unique Mycobacterium ESX-1 protein co-secretes with CFP-10/ESAT-6 and is necessary for inhibiting phagosome maturation. Mol. Microbiol. 66: 787-800.
Yu, L., W. Fang, Y. He, W. Cai, W. Wei, and C. Tian. (2020). Secondary structure and transmembrane topology analysis of the N-terminal domain of the inner membrane protein EccE from M. smegmatis using site-directed spin labeling EPR. Biochim. Biophys. Acta. Biomembr 1863: 183515. [Epub: Ahead of Print]
Zhang XL., Li DF., Fleming J., Wang LW., Zhou Y., Wang DC., Zhang XE. and Bi LJ. (2015). Core component EccB1 of the Mycobacterium tuberculosis type VII secretion system is a periplasmic ATPase. FASEB J. 29(12):4804-14.